MNXR118408: reaction in the MetaNetX namespace

Reaction: S-adenosyl-L-homocysteine (MNXM1102167) + 3,3',4',5'-O-tetramethylmyricetin (MNXM62758) = 3',4',5'-O-trimethylmyricetin (MNXM114344) + S-adenosyl-L-methionine (MNXM1363767)
Mass and charge balanced.
Compounds:
- S-adenosyl-L-homocysteine (MNXM1102167; chebi:57856), C14H20N6O5S, charge 0, SMILES NC1=NC=NC2=C1N=CN2[C@@H]1O[C@H](CSCC[C@H]([NH3+])C(=O)[O-])[C@@H](O)[C@H]1O
- 3,3',4',5'-O-tetramethylmyricetin (MNXM62758; chebi:194076), C19H17O8, charge -1, SMILES COC1=CC(C2=C(OC)C(=O)C3=C(C=C([O-])C=C3O)O2)=CC(OC)=C1OC
- 3',4',5'-O-trimethylmyricetin (MNXM114344; chebi:194070), C18H14O8, charge -2, SMILES COC1=CC(C2=C([O-])C(=O)C3=C(C=C([O-])C=C3O)O2)=CC(OC)=C1OC
- S-adenosyl-L-methionine (MNXM1363767; chebi:59789), C15H23N6O5S, charge 1, SMILES C[S+](CC[C@H]([NH3+])C(=O)[O-])C[C@H]1O[C@@H](N2C=NC3=C2N=CN=C3N)[C@H](O)[C@@H]1O
EC numbers: 2.1.1

The same reaction in each source database:
- MetaCyc RXN-13918: S-adenosyl-L-methionine + 3',4',5'-trimethylmyricetin => 3,3',4',5'-tetramethylmyricetin + S-adenosyl-L-homocysteine + H+
- Rhea 74771: 3',4',5'-O-trimethylmyricetin + S-adenosyl-L-methionine = 3,3',4',5'-O-tetramethylmyricetin + S-adenosyl-L-homocysteine
- ModelSEED rxn42381: S-Adenosyl-L-methionine + 3',4',5'-trimethylmyricetin = S-Adenosyl-homocysteine + H+ + 3,3',4',5'-tetramethylmyricetin
